Biosynthesis of lipopolysaccharide oligosaccharide in Salmonella enterica subsp. arizonae

Organism: Salmonella enterica subsp. arizonae (NCBI taxon 59203)
Biosynthetic class: saccharide
Locus: AF511116.1
Annotation: completeness unknown, quality questionable.

Compounds
- lipopolysaccharide oligosaccharide

Genes, in cluster order
- waaL (AAM48160.1): WaaL. predicted role: biosynthetic, additional; domains Wzy_C
- waaZ (AAM48161.1): WaaZ
- waaY (AAM48162.1): WaaY
- waaJ (AAM48163.1): WaaJ. predicted role: biosynthetic, additional; domains Glyco_transf_8, Glyco_transf_8C
- waaI (AAM48164.1): WaaI. predicted role: biosynthetic, additional; domains Glyco_transf_8, Glyco_transf_8C
- waaB (AAM48165.1): WaaB. predicted role: biosynthetic, additional; domains Glycos_transf_1
- waaH (AAM48166.1): WaaH
- waaP (AAM48167.1): WaaP
- waaG (AAM48168.1): WaaG. predicted role: biosynthetic, additional; domains Glycos_transf_1
- waaQ (AAM48169.1): WaaQ. predicted role: biosynthetic, additional; domains Glyco_transf_9

References: doi:10.1046/j.1365-2958.2002.03243.x